Caption: (A) The formation and secretion of HBV pgRNA-containing capsid and virion. See for a brief description of the canonical HBV replication cycle. The cytoplasmic pgRNA is encapsidated with viral polymerase (pol) into capsid, which is enveloped and secreted through cellular MVB pathway to yield the infection-deficient RNA virion, or release to the extracellular environment as naked capsid via an undefined secretory mechanism. Blocking intracellular viral nucleocapsid formation by CpAM diminishes the production of pgRNA-containing particles; the inhibition of viral DNA replication by NA results in intracellular accumulation of pgRNA-containing capsid and may enhance the production of extracellular RNA virions and capsids. (B) The proposed mechanism for generating truncated serum/supernatant HBV pgRNA. Viral polymerase is schematically illustrated and the four major function domains are indicated, specifically the terminal protein (TP) domain, spacer domain, reverse transcriptase (RT) domain, and RNaseH (RH) domain. The unspliced and spliced pgRNA (indicated by internal dotted line) carrying an intact 5’ epsilon motif are packaged into the capsid, with the 3’ portion downstream of DR1 being possibly left outside of the capsid and subsequently removed by cellular ribonuclease(s). Upon DNA priming catalyzed by viral polymerase at 5’ epsilon of the encapsidated pgRNA, the polymerase carries nascent DNA and translocates to the 3’ DR1 to initiate the minus-strand DNA elongation. The reverse transcription of pgRNA generates DNA:RNA hybrid and the RNA moiety is degraded by the RNaseH endonuclease activity of viral polymerase. The NA treatment stops viral DNA synthesis at various corresponding nucleotide positions downstream of DR1 due to its chain terminator effect, which results in further trimming of the 3’ end of capsid pgRNA at positions upstream of 3’ DR1 by HBV RNaseH. See text for more details.
Paper: Biogenesis and molecular characteristics of serum hepatitis B virus RNA. Sheng Shen, et al. PLoS Pathog. 2020 Oct;16(10):e1008945. PMC7575114, Fig 10
Pathway figure: Biogenesis and molecular characteristics of serum hepatitis B virus RNA
